Pathway figure: Decoupling Energy Production and Carbon Fixation in E. coli to Achieve Hemiautotrophic GrowthTwo recombinant enzymes are needed to complete a carbon fixation cycle in E. coli: RuBisCO, the carboxylating enzyme, and the kinase prk
Paper: Sugar Synthesis from CO2 in Escherichia coli. Niv Antonovsky, et al. Cell. 2016 Jun 30;166(1):115-125. PMC4930481, F1

Caption: Decoupling Energy Production and Carbon Fixation in E. coli to Achieve Hemiautotrophic GrowthTwo recombinant enzymes are needed to complete a carbon fixation cycle in E. coli: RuBisCO, the carboxylating enzyme, and the kinase prk. The remaining reactions required for the reduction and substrate regeneration phases of the cycle are endogenous to the metabolic network of the host, as part of gluconeogenesis and the pentose phosphate pathway. Deletion of the phosphoglycerate mutase genes (ΔgpmA and ΔgpmM) disrupts carbon flow in the glycolytic/gluconeogenic backbone and generates two disconnected sub-networks: (1) a carbon fixation module containing upper glycolysis, the pentose phosphate pathway, and the two foreign CBB enzymes and (2) an energy module, containing lower glycolysis and the TCA cycle, supplying reducing power and ATP. In a scenario in which an organic carbon source (e.g., pyruvate) is utilized by the energy module to supply the energetic demands of the carbon fixation cycle, the cellular building blocks derived from carbon fixation module metabolites (e.g., phospho sugars, such as ribose-P; see for details) can be synthesized from inorganic carbon using the non-native CBB cycle. The remainder of the biomass building blocks (those emanating from the energy module metabolites, e.g., organic acids for many of the amino acids), as well as the energy requirements of the cell, are supplied directly via the catabolism of the organic carbon source. In such a hemiautotrophic growth mode, CO2 and energy carriers are the sole inputs for the production of biomass precursors in a carbon fixation cycle.See also , , , and .
